Category: class o1 fish like odorant odorant odorant family 52
Organism: Homo sapiens
Source: GPCRdb, functional category of intercellular communication
Parent category: receptor

Members (27):
- OR52A1, OR52A5, OR52B2, OR52B4, OR52B6, OR52D1, OR52E1, OR52E2, OR52E4, OR52E5, OR52E6, OR52E8, OR52H1, OR52I1, OR52I2, OR52J3, OR52K1, OR52K2, OR52L1, OR52M1, OR52N1, OR52N2, OR52N4, OR52N5, OR52P1, OR52R1, OR52W1